3,6,7,2',4'-pentamethylquercetagetin (cpd34257) in ModelSEED biochemistry

formula C20H19O9, charge -1, mass 404.373; SMILES COc1ccc(-c2oc3cc(OC)c(OC)c([O-])c3c(=O)c2OC)c(OC)c1O; InChIKey XMGLKJFHTRQJSD-UHFFFAOYSA-M

MetaCyc CPD-14888

Formed in:
- S-Adenosyl-L-methionine + 2'-hydroxy 3,6,7,4'-tetramethylquercetagetin <=> S-Adenosyl-homocysteine + H+ + 3,6,7,2',4'-pentamethylquercetagetin (rxn45285)
Consumed in:
- UDP-glucose + 3,6,7,2',4'-pentamethylquercetagetin => UDP + H+ + 3,6,7,2',4'-pentamethylquercetagetin 3'-O-beta-D-glucoside (rxn42985)